Curated model of A. baumannii AYE (BioModels MODEL2406250007): ORN transport
Organism: Acinetobacter baumannii AYE
1 reaction and 1 gene.

reaction | equation | compartment | EC | gene rule | PMID
Ornithine transport via ABC system | ATP [cytosol] + H2O [cytosol] + Ornithine [extracellular space] => ADP [cytosol] + H+ [cytosol] + Ornithine [cytosol] + Phosphate [cytosol] | several | 3.6.3.21 | ABAYE_RS11415 | -